Kunitz-type inhibitor from tick salivary glands: A promising novel antitumor drug candidate
A Kunitz-type inhibitor from tick salivary glands: A promising novel antitumor drug candidate. Aline R. M. Lobba, et al. Front Mol Biosci. 2022;9:936107. PMC9424826, F4

Mechanism of action of Amblyomin-X on tumor cells. The recombinant protein is internalized by endocytosis and transported by a dynein-assisted mechanism. Amblyomin-X inhibits proteasome activity, which results in aggresome formation via the non-exclusive ubiquitin pathway, ER stress, and mitochondrial dysfunction. Unlike other proteasome inhibitors, Amblyomin-X promotes dynein-assisted autophagy inhibition and mTOR localization. Therefore, the aggresomes are not cleared. These factors are crucial for apoptosis machinery to trigger a cell response. Figure created in BioRender.com.
